Transcription factor: DNMT3B (DNA methyltransferase 3 beta)
Species: Homo sapiens
Database: CollecTRI
Content: signed transcription factor to target gene interactions collected from curated and text-mined resources

Activated targets (4):
- BAG1 (BAG cochaperone 1): ExTRI, GEREDB, SIGNOR; PMID 18413740
- BAG3 (BAG cochaperone 3): SIGNOR; PMID 18413740
- BAG4 (BAG cochaperone 4): SIGNOR; PMID 18413740
- IRF8 (interferon regulatory factor 8): GEREDB; PMID 19074829

Repressed targets (8):
- CDH1 (cadherin 1): ExTRI, GEREDB; PMID 16887905, 18974268, 20375073
- CDH13 (cadherin 13): ExTRI, GEREDB; PMID 16537533, 17631504
- IL32 (interleukin 32): GEREDB, SIGNOR; PMID 20889550
- DPP6 (dipeptidyl peptidase like 6): ExTRI, SIGNOR; PMID 23409053
- GSTM2 (glutathione S-transferase mu 2): ExTRI, SIGNOR; PMID 21246532
- FGFR3 (fibroblast growth factor receptor 3): ExTRI, GEREDB; PMID 18567530
- HOXB13 (homeobox B13): ExTRI, SIGNOR; PMID 22808286
- E2F6 (E2F transcription factor 6): GEREDB; PMID 20439742

Targets with no sign in the literature, counted as activated by default (59):
- AKT1 (AKT serine/threonine kinase 1): ExTRI; PMID 20506537
- APC (APC regulator of Wnt signaling pathway): GEREDB; PMID 18798999
- ASCL1 (achaete-scute family bHLH transcription factor 1): ExTRI; PMID 16371653
- BRCA1 (BRCA1 DNA repair associated): ExTRI; PMID 22197621
- CCNB2 (cyclin B2): ExTRI; PMID 17868378
- CD4 (CD4 molecule): ExTRI; PMID 21864931
- CDKN2A (cyclin dependent kinase inhibitor 2A): ExTRI; PMID 17149367, 18006804, 21757290, 22461910, 23397112
- CDKN2B (cyclin dependent kinase inhibitor 2B): ExTRI; PMID 19545050
- CUL4A (cullin 4A): ExTRI; PMID 20847044
- CXCL12 (C-X-C motif chemokine ligand 12): ExTRI; PMID 16568088, 17532557
- CXCR4 (C-X-C motif chemokine receptor 4): ExTRI, GEREDB; PMID 19932585, 21887463
- DLC1 (DLC1 Rho GTPase activating protein): ExTRI; PMID 16862168
- DNMT1 (DNA methyltransferase 1): ExTRI; PMID 24423239
- DNMT3A (DNA methyltransferase 3 alpha): ExTRI; PMID 15362956, 20426865
- DNMT3B (DNA methyltransferase 3 beta): ExTRI; PMID 15661247, 16211278, 16481298, 23397112
- DNMT3L (DNA methyltransferase 3 like): ExTRI, NTNU curated; PMID 18544626
- EHMT2 (euchromatic histone lysine methyltransferase 2): ExTRI; PMID 16371653, 17584191
- EREG (epiregulin): ExTRI; PMID 22508389
- ESR1 (estrogen receptor 1): ExTRI; PMID 22056872
- FGFR1 (fibroblast growth factor receptor 1): ExTRI; PMID 18704159
- FOXP3 (forkhead box P3): IntAct; PMID 19109157
- GFAP (glial fibrillary acidic protein): ExTRI; PMID 23439558
- GH1 (growth hormone 1): ExTRI; PMID 17998942
- IGF2-AS (IGF2 antisense RNA): ExTRI; PMID 18056424
- JUP (junction plakoglobin): ExTRI, GEREDB; PMID 16887905, 17998942
- KDM1A (lysine demethylase 1A): ExTRI; PMID 23379582
- KEAP1 (kelch like ECH associated protein 1): ExTRI; PMID 24525405
- KRAS (KRas proto-oncogene, GTPase): ExTRI; PMID 20375073
- KRT27 (keratin 27): ExTRI; PMID 18704159
- LAD1 (ladinin 1): ExTRI; PMID 21864931
- MBD3 (methyl-CpG binding domain protein 3): ExTRI; PMID 12101420
- MBD4 (methyl-CpG binding domain 4, DNA glycosylase): ExTRI; PMID 12101420
- ME3 (malic enzyme 3): ExTRI; PMID 18704159
- MTSS1 (MTSS I-BAR domain containing 1): ExTRI; PMID 21909138
- MYLIP (myosin regulatory light chain interacting protein): ExTRI; PMID 18367714
- NEDD8 (NEDD8 ubiquitin like modifier): ExTRI; PMID 20847044
- NGF (nerve growth factor): ExTRI; PMID 16537533, 17631504
- NOS2 (nitric oxide synthase 2): ExTRI; PMID 15308624
- PCDH10 (protocadherin 10): ExTRI; PMID 16247458
- PIK3C3 (phosphatidylinositol 3-kinase catalytic subunit type 3): ExTRI; PMID 20506537
- PRC1 (protein regulator of cytokinesis 1): ExTRI; PMID 19723660
- PTGS2 (prostaglandin-endoperoxide synthase 2): ExTRI; PMID 21401943
- RARB (retinoic acid receptor beta): ExTRI, GEREDB; PMID 18798999, 20426865
- RASSF1 (Ras association domain family member 1): ExTRI, GEREDB; PMID 12879017, 18006804, 19854132
- RBL2 (RB transcriptional corepressor like 2): ExTRI; PMID 24316981
- RECK (reversion inducing cysteine rich protein with kazal motifs): ExTRI; PMID 16951151
- RRP8 (ribosomal RNA processing 8): ExTRI; PMID 23439558
- SCNN1A (sodium channel epithelial 1 subunit alpha): ExTRI; PMID 23926181
- SFRP4 (secreted frizzled related protein 4): ExTRI; PMID 18056424
- SFRP5 (secreted frizzled related protein 5): ExTRI; PMID 18056424
- SLC11A1 (solute carrier family 11 member 1): ExTRI; PMID 21880597
- SLC25A31 (solute carrier family 25 member 31): GEREDB; PMID 16051982
- STS (steroid sulfatase): ExTRI; PMID 23397112
- SUV39H1 (SUV39H1 histone lysine methyltransferase): ExTRI; PMID 16371653, 17584191
- TERT (telomerase reverse transcriptase): ExTRI; PMID 21678477
- TNFRSF10B (TNF receptor superfamily member 10b): ExTRI; PMID 20398055
- TNFSF10 (TNF superfamily member 10): ExTRI; PMID 20398055
- TYRO3 (TYRO3 protein tyrosine kinase): ExTRI; PMID 20375073
- WIF1 (Wnt inhibitory factor 1): ExTRI; PMID 16501252, 23939044
